Pathway: acetyl-CoA biosynthesis
Organism: Borrelia garinii subsp. bavariensis (strain ATCC BAA-2496 / DSM 23469 / PBi) (Borreliella bavariensis)

Class: Metabolic intermediate biosynthesis

Sub-pathway: acetyl-CoA from acetate
Step 1 of 2: Acetate kinase, gene ackA (BG0641), UniProt Q660Q0, EC 2.7.2.1
  acetate + ATP = acetyl phosphate + ADP [RHEA:11352]
  Cofactors: Mg(2+), Mn(2+)
  Location: Cytoplasm
  Function: Catalyzes the formation of acetyl phosphate from acetate and ATP. Can also catalyze the reverse reaction.
  Evidence for the pathway: by sequence model
